# methionine synthase (Methionine synthase, metH, UniProt P13009)

Organism: Escherichia coli K-12
EC: 2.1.1.13

## Function
Involved in methionine synthase activity. Catalyzes the transfer of a methyl group from methyl- cobalamin to homocysteine, yielding enzyme-bound cob(I)alamin and methionine. Subsequently, remethylates the cofactor using methyltetrahydrofolate.

## Reactions catalysed
5-Methyltetrahydrofolic acid + Homocysteine => Tetrahydrofolic acid + L-Methionine
Homocysteine +  N5-methyl--tetrahydropteroyl tri-L-glutamate => L-Methionine + Tetrahydropteroyltri-L-glutamate